# hsa-miR-181c*
Organism: Homo sapiens
Identifier: MIMAT0004559

Regulation collected from pathway and interaction resources:
1. AKT1 (RAC-alpha serine/threonine-protein kinase) induces transcription of hsa-miR-181c* [TransmiR; PMID 19699171]
2. CEBPB (CCAAT/enhancer-binding protein beta) induces transcription of hsa-miR-181c* [TransmiR; PMID 24789793]
3. EGR1 (Early growth response protein 1) induces transcription of hsa-miR-181c* [TransmiR; PMID 25535255]
4. EPAS1 (Endothelial PAS domain-containing protein 1) induces transcription of hsa-miR-181c* [TransmiR; PMID 17194750]
5. ETS1 (Protein C-ets-1) represses transcription of hsa-miR-181c* [TransmiR; PMID 24080728]
6. HIF1A (Hypoxia-inducible factor 1-alpha) induces transcription of hsa-miR-181c* [TransmiR; PMID 17194750]
7. NFE2L2 (Nuclear factor erythroid 2-related factor 2) regulates transcription of hsa-miR-181c* [TransmiR; PMID 22581777]
8. RUNX1 (Runt-related transcription factor 1) represses transcription of hsa-miR-181c* [TransmiR; PMID 19826043]